Subunit: KCNN4
Organism: Homo sapiens

Complexes listed under this subunit:
1. KCNN4 x2 [PDB; PDB:6d42]